Caption: Scheme for pathways of glucose metabolism. The scheme is based on enzyme activities, metabolites and molecular changes in BME26 cells after glucose treatments. The enzymes studied are presented inside blue spheres (HK, PK, GS, GSK3, PGM, GDE, PEPCK and GP). Arrows next to the enzymes (↓↑) represent the oscillations in enzymatic activity and transcriptional response. Small spheres next enzymes (○) indicate no variations in these enzymes or genes compared with the control. Dashed line involves several enzymes steps in the pathway, and solid lid represents one enzymatic step. The low-glucose (B) and high-glucose (C) are compared with the control (A).
Paper: Non-Classical Gluconeogenesis-Dependent Glucose Metabolism in Rhipicephalus microplus Embryonic Cell Line BME26. Renato Martins da Silva, et al. Int J Mol Sci. 2015 Jan;16(1):1821-1839. PMC4307336, F9
Pathway figure: Scheme for pathways of glucose metabolism
